L-tryptophan biosynthesis in Campylobacter jejuni subsp. doylei (strain ATCC BAA-1458 / RM4099 / 269.97)

Class: Amino-acid biosynthesis

Sub-pathway: L-tryptophan from chorismate
Step 4 of 5: Indole-3-glycerol phosphate synthase, gene trpC (JJD26997_1436), UniProt A7H4P0, EC 4.1.1.48
  1-(2-carboxyphenylamino)-1-deoxy-D-ribulose 5-phosphate + H(+) = (1S,2R)-1-C-(indol-3-yl)glycerol 3-phosphate + CO2 + H2O [RHEA:23476]
  Evidence for the pathway: by sequence model
Step 5 of 5: Tryptophan synthase alpha chain, gene trpA (JJD26997_1610), UniProt A7H522, EC 4.2.1.20
  (1S,2R)-1-C-(indol-3-yl)glycerol 3-phosphate + L-serine = D-glyceraldehyde 3-phosphate + L-tryptophan + H2O [RHEA:10532]
  Evidence for the pathway: by sequence model
Step 5 of 5: Tryptophan synthase beta chain, gene trpB (JJD26997_1611), UniProt A7H523, EC 4.2.1.20
  (1S,2R)-1-C-(indol-3-yl)glycerol 3-phosphate + L-serine = D-glyceraldehyde 3-phosphate + L-tryptophan + H2O [RHEA:10532]
  Cofactors: pyridoxal 5'-phosphate
  Evidence for the pathway: by sequence model
